Frustrated phagocytosis-induced lung cancer
Organism: Homo sapiens. WikiPathways WP5742.
Classified as: lung cancer pathway; lung cancer; macrophage; inflammatory cell

Molecular Adverse Outcome Pathway for AOP 303, "Frustrated phagocytosis-induced lung cancer". Key Event nodes and the relationships between them are from AOP-Wiki RDF 97191db (2026-08-01); the green pathway nodes are the molecular pathways mapped to each Key Event and approved in the molAOP Builder (snapshot 2026-08-13).

How the pathway is wired (the order is not curated; it follows the arrows of the diagram):
1. KE1668: Frustrated phagocytosis is linked to [Microglia pathogen phagocytosis pathway]
2. KE1668: Frustrated phagocytosis -> KE87: Release, Cytokine
3. KE87: Release, Cytokine is linked to [Cytokines and inflammatory response]
4. KE87: Release, Cytokine is linked to [Cytokine-cytokine receptor interaction]
5. KE87: Release, Cytokine -> KE1497: Increased, recruitment of inflammatory cells
6. KE1497: Increased, recruitment of inflammatory cells is linked to [Cells and molecules involved in local acute inflammatory response]
7. KE1497: Increased, recruitment of inflammatory cells -> KE1115: Increase, Reactive oxygen species
8. KE1115: Increase, Reactive oxygen species is linked to [Oxidative stress response]
9. KE1115: Increase, Reactive oxygen species is linked to [Molecular pathway for oxidative stress]
10. KE1115: Increase, Reactive oxygen species -> KE1669: Increased, DNA damage and mutation
11. KE1669: Increased, DNA damage and mutation is linked to [Genes and complexes involved in the DNA repair pathways]
12. KE1669: Increased, DNA damage and mutation is linked to [DNA damage response]
13. KE1669: Increased, DNA damage and mutation -> KE870: Increase, Cell Proliferation
14. KE870: Increase, Cell Proliferation is linked to [Cell cycle]
15. KE870: Increase, Cell Proliferation -> KE1670: Lung cancer
16. KE1670: Lung cancer is linked to [Non-small cell lung cancer]
17. KE1670: Lung cancer is linked to [Small cell lung cancer]

Linked pathways: Small cell lung cancer; DNA damage response; Cytokines and inflammatory response; Molecular pathway for oxidative stress; Oxidative stress response; Microglia pathogen phagocytosis pathway; Non-small cell lung cancer; Cells and molecules involved in local acute inflammatory response; Cell cycle; Genes and complexes involved in the DNA repair pathways; Cytokine-cytokine receptor interaction
Notes on components:
- [Small cell lung cancer]: molAOP Builder mapping: medium confidence, undefined connection; assessment relationship=unclear, basis=known, specificity=includes, coverage=minor; approved 2026-08-10T08:15:49.703426
- [DNA damage response]: molAOP Builder mapping: high confidence, responsive connection; assessment relationship=responsive, basis=known, specificity=specific, coverage=keysteps; approved 2026-08-10T08:16:07.101413
- [Cytokines and inflammatory response]: molAOP Builder mapping: high confidence, responsive connection; assessment relationship=None, basis=None, specificity=None, coverage=None; approved 2025-08-25T09:45:55
- [Molecular pathway for oxidative stress]: molAOP Builder mapping: high confidence, responsive connection; assessment relationship=None, basis=None, specificity=None, coverage=None; approved 2026-03-03T08:48:46.883531
- [Oxidative stress response]: molAOP Builder mapping: high confidence, responsive connection; assessment relationship=responsive, basis=known, specificity=includes, coverage=keysteps; approved 2026-07-29T16:51:24.933445
- [Microglia pathogen phagocytosis pathway]: molAOP Builder mapping: medium confidence, causative connection; assessment relationship=causative, basis=likely, specificity=includes, coverage=minor; approved 2026-08-10T08:16:51.251377
- [Non-small cell lung cancer]: molAOP Builder mapping: medium confidence, undefined connection; assessment relationship=unclear, basis=known, specificity=includes, coverage=minor; approved 2026-08-10T08:16:00.110167
- [Cells and molecules involved in local acute inflammatory response]: molAOP Builder mapping: medium confidence, other connection; assessment relationship=bidirectional, basis=likely, specificity=includes, coverage=minor; approved 2026-08-10T10:33:34.038349
- [Cell cycle]: molAOP Builder mapping: high confidence, causative connection; assessment relationship=None, basis=None, specificity=None, coverage=None; approved 2026-04-12T21:38:30.437906
- [Genes and complexes involved in the DNA repair pathways]: molAOP Builder mapping: high confidence, responsive connection; assessment relationship=responsive, basis=known, specificity=includes, coverage=keysteps; approved 2026-08-10T08:16:36.889327
- [Cytokine-cytokine receptor interaction]: molAOP Builder mapping: high confidence, causative connection; assessment relationship=causative, basis=known, specificity=includes, coverage=keysteps; approved 2026-07-29T16:51:24.934530
References:
- Martens M et al. (2022) Providing Adverse Outcome Pathways from the AOP-Wiki in a Semantic Web Format to Increase Usability and Accessibility of the Content Appl In Vitro Toxicol. PMID 35388368
- Martens M et al. (2018) Introducing WikiPathways as a Data-Source to Support Adverse Outcome Pathways for Regulatory Risk Assessment of Chemicals and Nanomaterials Front Genet. PMID 30622555